# dolabradiene synthase
EC 4.2.3.196
Class: Lyases > Carbon-oxygen lyases > Acting on phosphates
Systematic name: ent-copalyl-diphosphate diphosphate-lyase (dolabradiene-forming)
Also called: KSL4 (gene name)

## Reaction
  ent-copalyl diphosphate = dolabradiene + diphosphate

## Reactions in KEGG
  ent-Copalyl diphosphate <=> Dolabradiene + Diphosphate (R12258)

## Substrates
  ent-copalyl diphosphate

## Products
  dolabradiene; diphosphate

## Comment
  The enzyme, which has been characterized from maize, is involved in the biosynthesis of dolabralexins (type of antifungal phytoalexins).

## Orthologs
  dolabradiene synthase (KSL4, K23171)

## History
  EC 4.2.3.196 created 2018

## References
  Mafu S et al. Discovery, Biosynthesis and Stress-Related Accumulation of Dolabradiene-Derived Defenses in Maize. Plant Physiol 176:2677-2690 (2018) PMID:29475898
